High-throughput cluster 396
Organism: Saccharomyces cerevisiae S288C
Source: YHTP2008, clusters from affinity purification and mass spectrometry

Subunits:
BDH1
YAL061W